# BCAT1
Organism: Homo sapiens
Identifier: P54687
Protein name: Branched-chain-amino-acid aminotransferase, cytosolic

Regulation collected from pathway and interaction resources:
Signalling regulators without a cited paper, each activates BCAT1: MAX, MYC [Wang]
AR (Androgen receptor) regulates transcription of BCAT1 [HTRIdb; PMID 20610535]
E2F4 (Transcription factor E2F4) regulates transcription of BCAT1 [HTRIdb; PMID 17531812]
FOXP3 (Forkhead box protein P3) regulates transcription of BCAT1 [HTRIdb; PMID 20554955]
MYC (Myc proto-oncogene protein) induces transcription of BCAT1 [Pavlidis2021, RegNetwork, TRED, DoRothEA confidence D; PMID 1340466]
hsa-miR-506 targets the mRNA of BCAT1 [miRTarBase; PMID 32273770]
Binding partners, no direction known: SMAD5 [HPRD, SPIKE; PMID 15231748, 16189514]

Intercellular roles and location: intracellular